Equation: L-histidine + acetyl-CoA = N(alpha)-acetyl-L-histidine + CoA + H(+)
Left side:
- L-histidine [L-histidine zwitterion]: CHEBI:57595; formula C6H9N3O2, charge 0; SMILES [NH3+][C@@H](Cc1c[nH]cn1)C(=O)[O-]
- acetyl-CoA [acetyl-CoA(4−)]: CHEBI:57288; formula C23H34N7O17P3S, charge -4; SMILES CC(=O)SCCNC(=O)CCNC(=O)[C@H](O)C(C)(C)COP(=O)([O-])OP(=O)([O-])OC[C@H]1O[C@@H](n2cnc3c(N)ncnc32)[C@H](O)[C@@H]1OP(=O)([O-])[O-]
Right side:
- N(alpha)-acetyl-L-histidine [N-acetyl-L-histidinate]: CHEBI:57772; formula C8H10N3O3, charge -1; SMILES CC(=O)N[C@@H](Cc1cnc[nH]1)C(=O)[O-]
- CoA [coenzyme A(4−)]: CHEBI:57287; formula C21H32N7O16P3S, charge -4; SMILES CC(C)(COP(=O)([O-])OP(=O)([O-])OC[C@H]1O[C@@H](n2cnc3c(N)ncnc32)[C@H](O)[C@@H]1OP(=O)([O-])[O-])[C@@H](O)C(=O)NCCC(=O)NCCS
- H(+) [hydron]: CHEBI:15378; formula H, charge 1; SMILES [H+]
Reaction SMILES (left to right): [NH3+][C@@H](CC1=CNC=N1)C(=O)[O-].CC(=O)SCCNC(=O)CCNC(=O)[C@H](O)C(C)(C)COP(=O)([O-])OP(=O)([O-])OC[C@H]1O[C@@H](N2C=NC3=C2N=CN=C3N)[C@H](O)[C@@H]1OP(=O)([O-])[O-]>>CC(=O)N[C@@H](CC1=CN=CN1)C(=O)[O-].CC(C)(COP(=O)([O-])OP(=O)([O-])OC[C@H]1O[C@@H](N2C=NC3=C2N=CN=C3N)[C@H](O)[C@@H]1OP(=O)([O-])[O-])[C@@H](O)C(=O)NCCC(=O)NCCS.[H+]
Status: approved, chemically balanced.
Specific form of: an L-alpha-amino acid + acetyl-CoA = an N-acetyl-L-alpha-amino acid + CoA + H(+) (RHEA:83863)

Enzymes curated in Swiss-Prot (4 proteins, 4 organisms):
- Homo sapiens (Human): NAT16 (Q8N8M0; physiological direction left-to-right; experimental; PMID:40595645)
- Oreochromis niloticus (Nile tilapia) (Tilapia nilotica): hisat (I3J7Q8; experimental; PMID:24121108)
- Scomber australasicus (Blue mackerel): hisat (U3U715; experimental; PMID:24121108)
- Xenopus tropicalis (Western clawed frog) (Silurana tropicalis): hisat (Q0P4Y1; by similarity)

Literature: PMID:5971525, PMID:24121108

Enzyme classification: EC 2.3.1.33, histidine N-acetyltransferase
Gene Ontology function: GO:0047981 L-histidine N-acetyltransferase activity
Cross-references: MetaCyc HISTIDINE-N-ACETYLTRANSFERASE-RXN; KEGG R01160
Rhea entry RHEA:24596.
